A drug

## Properties
  Formula: C4H6O5
  Exact mass: 134.0215
  Mol weight: 134.09

## Efficacy
  Pharmaceutic aid (acidifying agent)

This drug is Malic acid (NF).
KEGG drug D04843
Also called: Malate

## Classification
  Risk category of Japanese OTC drugs > Third-class OTC drugs > Inorganic and organic chemicals > Malic acid

## Comment
  Same as: C00711

## Cross-references
  CAS: 617-48-1
  PubChem: 47206625
  ChEBI: 6650
  LigandBox: D04843
  J-GLOBAL: J237.180D
